Category: Left Middle Cerebral Artery Infarction
Organism: Homo sapiens
Source: DisGeNet, disease

Members (33):
1. ADORA1, ALOX5, ATF3, C3, CCL2, CCL7, CXCL2, CXCR2, EDN1, FGF21, FOS, GABRA6, HSPD1, ICAM1, IGF1, IL11, IL1B, IL22, IL6, IL6ST, JUNB, MMP9, NGF, PLAT, PLAU, PLD1, S100A5, SERPINH1, SOD2, SPHK2, STAT3, TNFAIP6, XDH